MNXR95031: Benzaldehyde dehydrogenase

Reaction: NADH (MNXM10) + 2 H(+) (MNXM1) + 4-methylbenzoate (MNXM3331) = 4-methylbenzaldehyde (MNXM4077) + NAD(+) (MNXM8) + H2O (WATER)
Mass and charge balanced.
EC numbers: 1.2.1.28 (benzaldehyde dehydrogenase (NAD(+))); 1.2.1.3 (aldehyde dehydrogenase (NAD(+))); 1.2.1.7 (benzaldehyde dehydrogenase (NADP(+)))

The same reaction in each source database:
- BiGG 4MBZDH (Benzaldehyde dehydrogenase): 2 H+ + Nicotinamide adenine dinucleotide - reduced + P-toluate = H2O H2O + Nicotinamide adenine dinucleotide + P-methylbenzaldehyde
- MetaCyc RXN-8582: 4-methylbenzaldehyde + NAD+ + H2O => 4-methylbenzoate + NADH + 2 H+
- Rhea 80371: 4-methylbenzaldehyde + NAD(+) + H2O = 4-methylbenzoate + NADH + 2 H(+)
- SABIO-RK 6961: NAD+ + H2O + p-Tolualdehyde = NADH + H+ + Toluate
- ModelSEED rxn12782 (RXN-8582.c; Benzaldehyde dehydrogenase): H2O + NAD + p-Tolualdehyde = NADH + 2 H+ + Toluate
